# Ras-related protein Rab-5A
KEGG ortholog K07887
Symbol: RAB5A

## Pathways
Ras signaling pathway (map04014)
Mitophagy - animal (map04137)
Endocytosis (map04144)
Phagosome (map04145)
Efferocytosis (map04148)
Vasopressin-regulated water reabsorption (map04962)
Amyotrophic lateral sclerosis (map05014)
Pathways of neurodegeneration - multiple diseases (map05022)
Salmonella infection (map05132)
Amoebiasis (map05146)
Tuberculosis (map05152)

## Functional classification
KEGG Orthology (KO) > Brite Hierarchies > Protein families: genetic information processing > Membrane trafficking
KEGG Orthology (KO) > Brite Hierarchies > Protein families: signaling and cellular processes > Exosome
KEGG Orthology (KO) > Brite Hierarchies > Protein families: signaling and cellular processes > GTP-binding proteins
Membrane trafficking > Endocytosis > Rab GTPases and associated proteins > Rab GTPases
Membrane trafficking > Endosome - Lysosome transport > Rab GTPases and associated proteins > Rab GTPases
Exosome > Exosomal proteins > Exosomal proteins of haemopoietic cells  (B-cell, T-cell, DC-cell, reticulocyte, and mast cell)
Exosome > Exosomal proteins > Exosomal proteins of other body fluids (saliva and urine)
Exosome > Exosomal proteins > Exosomal proteins of colorectal cancer cells
Exosome > Exosomal proteins > Exosomal proteins of bladder cancer cells
GTP-binding proteins > Small (monomeric) G-proteins > Rab Family > Rab5/17/22/31 [OT]

## Genes in model organisms
Homo sapiens (human): RAB5A
Mus musculus (house mouse): Rab5a
Arabidopsis thaliana (thale cress): ARA6, ARA7, RHA1
Rattus norvegicus (rat): Rab5al1, Rab5a
Danio rerio (zebrafish): rab5aa, rab5ab
Oryza sativa japonica (Japanese rice): 4331646, 4333662, 4348725, GLUP4

## References
Hoffenberg S et al. A novel membrane-anchored Rab5 interacting protein required for homotypic endosome fusion. J Biol Chem 275:24661-9 (2000) doi:10.1074/jbc.M909600199
Zahraoui A et al. The human Rab genes encode a family of GTP-binding proteins related to yeast YPT1 and SEC4 products involved in secretion. J Biol Chem 264:12394-401 (1989) PMID:2501306
